G(s)-alpha mediated events in glucagon signalling
Signed pathway graph from Reactome. Organism: Homo sapiens.
Genes (2): GCG, GCGR

G-beta:G-gamma dimer is a complex of G-protein with G(s) alpha:GDP, GTP
G-protein alpha (s):GTP is a complex of G-protein with G(s) alpha:GDP, GTP
Activated adenylate cyclase is a complex of Adenylate cyclase, G-protein alpha (s):GTP
Glucagon:GCGR is a complex of GCG, UniProt:P47871 GCGR subunit 26 477 26-477
GDP is released or formed from Glucagon:GCGR, G-protein with G(s) alpha:GDP, GTP